Thyroxine (T4) in serum, Decreased leads to Thyroxine (T4) in neuronal tissue, Decreased
Key event relationship 312, AOP-Wiki
Upstream event: Thyroxine (T4) in serum, Decreased
Downstream event: Thyroxine (T4) in neuronal tissue, Decreased

Taxa (evidence): rat (moderate), mouse (moderate), human (moderate)
Life stages: During brain development (high), All life stages (moderate)
Sex: Male (moderate), Female (moderate)

Part of:
- Upregulation of Thyroid Hormone Catabolism via Activation of Hepatic Nuclear Receptors, and Subsequent Adverse Neurodevelopmental Outcomes in Mammals (AOP 8)
- Inhibition of Thyroperoxidase and Subsequent Adverse Neurodevelopmental Outcomes in Mammals (AOP 42)
- Inhibition of Na+/I- symporter (NIS) leads to learning and memory impairment (AOP 54)
- XX Inhibition of Sodium Iodide Symporter and Subsequent Adverse Neurodevelopmental Outcomes in Mammals (AOP 65)
- Sodium Iodide Symporter (NIS) Inhibition and Subsequent Adverse Neurodevelopmental Outcomes in Mammals (AOP 134)
- AhR activation in the liver leading to Subsequent Adverse Neurodevelopmental Outcomes in Mammals (AOP 458)
- AhR activation in the thyroid leading to Subsequent Adverse Neurodevelopmental Outcomes in Mammals (AOP 459)

Description:
In mammals, thyroxine (T4) in brain tissue is derived almost entirely from the circulating pool of T4 in blood. Transfer of free T4 (and to a lesser extent, T3) from serum binding proteins (thyroid binding globulin (TBG), transthyretin (TTR) and albumin; see McLean et al., 2017, for a recent review) into the brain requires transport across the blood brain barrier (BBB) and /or indirect transport from the cerebral spinal fluid (CSF) into the brain through the blood-CSF-barrier. The blood vessels in rodents and humans expresses the main T4 transporter, MCT8, (Roberts et al. 2008), as does the choroid plexus which also expresses TTR and secretes the protein into the CSF (Alshehri et al. 2015).
T4 entering the brain through the BBB is taken up into astrocytes via cell membrane iodothyronine transporters (e.g., organic anion-transporting polypeptides OATP), monocarboxylate transporter 8 (MCT8) (Visser et al., 2011). In astrocytes, T4 is then deiodinated by Type II deiodinase to triiodothyronine (T3) (St Germain and Galton, 1997), which is then transported via other iodothyronine transporters (MCT8) into neurons (Visser et al., 2011). While some circulating T3 may be taken up into brain tissue directly from blood (Dratman et al., 1991), the majority of neuronal T3 comes from deiodination of T4 in astrocytes. Decreases in circulating T4 will eventually result in decreased brain T3 tissue concentrations. It is also known that Type II deiodinase can be up-regulated in response to decreased T4 concentrations to maintain tissue concentrations of T3 (Pedraza et al., 2007; Lavado-Autric et al., 2013; Morse et al., 1986), except in tanycytes of the paraventricular nucleus (Fekete and Lechan, 2014).

Weight of evidence:
The weight of evidence linking reductions in circulating serum TH and reduced brain concentrations of TH is moderate. Many studies support this basic linkage. However, there are compensatory mechanisms (e.g., upregulation of deiodinases, transporters) that may alter the relationship between hormones in the periphery and hormone concentrations in the brain. There is limited information available on the quantitative relationship between circulating levels of TH, these compensatory processes, and neuronal T4 concentrations, especially during development. Furthermore, in certain conditions, such as iodine deficiency, the decreases in circulating hormone might have greater impacts on tissue levels of TH (see for instance, Escobar del Rey, et al., 1989).

Biological plausibility:
The biological relationship between these two KEs is strong as it is well accepted dogma within the scientific community. There is no doubt that decreased circulating T4 leads to declines in tissue concentrations of T4 and T3 in a variety of tissues, including brain. However, compensatory mechanisms (e.g., increased expression of Type 2 deiodinase) may differ during different lifestages and across different tissues, especially in different brain regions. Similarly, the degree to which serum TH must drop to overwhelm these compensatory responses has not been established.

Empirical evidence:
Several studies have shown that tissue levels, including brain, of TH are proportional to serum hormone level (Oppenheimer, 1983; Morreale de Escobar et al., 1987; 1990; Calvo et al., 1992; Porterfield and Hendrich, 1992, 1993; Broedel et al., 2003). In thyroidectomized rats, brain concentrations of T4 were decreased and Type II deiodinase (DII) activity was increased. Both brain T3 and T4 as well as DII activity returned to normal following infusion of T4 (Escobar-Morreale et al., 1995; 1997). Animals treated with PTU, MMI, or iodine deficiency during development demonstrate both lower serum and lower brain TH concentrations (Escobar-Morreale et al 1995; 1997; Taylor et al., 2008; Bastian et al., 2012; 2014; Gilbert et al., 2013). Compared to the wildtype, a mouse MCT8 knockout model has was shown to have decreased plasma T4, decreased uptake of T4 into the brain, and decreased brian T3 concentrations, as well as increased cortical diodinase Type 2 activity and increased plasma T3 concentrations (Mayerl et al., 2014; Barez-Lopez et al., 2016).
Temporal Evidence: The temporal relationship between serum T4 and T4 in growing neuronal tissue described in this KER is dependent on the developmental stage (Seed et al., 2005). While all brain regions will be impacted by changes in serum hormones, brain concentrations will be a function of development stage and brain region. Data are available from thyroid hormone replacement studies that demonstrate recovery of fetal brain T3 and T4 levels (following low iodine diets or MMI exposure) to control levels after maternal thyroid hormone replacement or iodine supplementation (e.g., Calvo et al.,1990; Obregon et al., 1991). For example, Calvo et al. (1990) carried out a detailed study of the effects of TPO inhibition on serum and tissues levels of TH in gestating rats. Clear dose-dependent effects of T4 replacement, but not T3 replacement were seen in all maternal tissues. However, for fetal tissues, neither T4 nor T3, at any dose, could completely restore tissue TH levels to control levels.
Dose-Response Evidence: There is good evidence, albeit from a limited number of studies of the correlative relationship between circulating thyroid hormone concentrations and brain tissue concentrations during fetal and early postnatal development following maternal iodine deficient diets or chemical treatments that depress serum THs (c.f., Calvo et al., 1990; Obregon et al., 1991; Morse et al.,1996).

Uncertainties and inconsistencies:
The fact that decreased serum TH results in lower brain TH concentrations is well accepted. However, the ability of the developing brain to compensate for insuffiencies in serum TH has not been well studied. Limited data is available that demonstrates that changes in local deiodination in the developing brain can compensate for chemical-induced alterations in TH concentrations (e.g., Calvo et al., 1990; Morse et al., 1996; Sharlin et al., 2010). And, there are likely different quantitative relationships between these two KEs depending on the compensatory ability based on both developmental stage and specific brain region (Sharlin et al., 2010). For these reasons, the empirical support for this linkage is rated as moderate
The role of cellular transporters represents an additional uncertainly. In addition, future work on cellular transport mechanisms and deiodinase activity is likley to inform addition of new KEs and KERs between serum and brain T4.

Response-response relationship:
While it is well established that decreased in serum TH levels result in decreased brain TH concentrations, particularly fetal brain concentrations, a major gap is the lack of empirical data that allow direct quantification of this relationship (Hassan et al., 2018). Recently, serum TH and brain TH were measured in fetal cortex and postnatal day 14 offspring following graded degrees of hypothyroidism induced by PTU (O’Shaughnessy et al., 2018). Results showed that brain levels TH levels at both ages were quantitatively related to serum T4 levels. Additional dose-response information is necessary to confirm these findings, and standardization of analysis for the measurements in these distinct matrices is crucial to allow comparisons to be made between independent experiments.

Taxonomic applicability:
The majority of the information on this KER comes from in vivo studies with rodents (mainly MCT8 knock-out mice and thyroidectomized rats) and histopathological analyses of human brain tissues derived from patients affected by AHDS (Allan-Herndon-Dudley syndrome). The evoluationary conservation of the transport of TH from circulation to the developing brain suggests, with some uncertainty, that this KER is also applicable to other mammalian species.

References:
Alshehri B, D'Souza DG, Lee JY, Petratos S, Richardson SJ. The diversity of mechanisms influenced by transthyretin in neurobiology: development, disease and endocrine disruption. J Neuroendocrinol. 2015 May;27(5):303- 23.
Bárez-López S, Obregon MJ, Martínez-de-Mena R, Bernal J, Guadaño-Ferraz A, Morte B. Effect of Triiodothyroacetic Acid Treatment in Mct8 Deficiency: A Word of Caution. Thyroid. 2016 May;26(5):618-26.
Bastian TW, Anderson JA, Fretham SJ, Prohaska JR, Georgieff MK, Anderson GW (2012), Fetal and neonatal iron deficiency reduces thyroid hormone-responsive gene mRNA levels in the neonatal rat hippocampus and cerebral cortex. Endocrinology 153:5668-5680.
Bastian TW, Prohaska JR, Georgieff MK, Anderson GW (2014) Fetal and neonatal iron deficiency exacerbates mild thyroid hormone insufficiency effects on male thyroid hormone levels and brain thyroid hormone-responsive gene expression. Endocrinology 55:1157-1167.
Broedel, O., Eravci, M., Fuxius, S., Smolarz, T., Jeitner, A., Grau, H., Stoltenburg-Didinger, G., Plueckhan, H., Meinhold, H., and Baumgartner, A. (2003). Effects of hyper and hypothyroidism on thyroid hormone concentrations in regions of the rat brain. Am. J. Physiol. Endocrinol. Metab. 285:E470–480.
Calvo, R., Obregon, M.J., Escobar del Rey, F., and Morreale de Escobar, G. (1992). The rat placenta and the transfer of thyroid hormones from the mother to the fetus. Effects of maternal thyroid status. Endocrinology 131:357–365.
Calvo R, Obregon MJ, Ruiz de Ona C, Escobar del Rey F, Morreale de Escobar G 1990 Congenital hypothyroidism, as studied in rats. Crucial role of maternal thyroxine but not of 3,5,3’-triiodothyronine in the protection of the fetal brain. J Clin Invest 86:889–899.
Denver, RJ. (1998). The molecular basis of thyroid hormone-dependent central nervous system remodeling during amphibian metamorphosis. Comparative Biochemistry and Physiology Part C: Pharmacology, Toxicology and Endocrinology, 119:219-228.
Dratman MB, Crutchfield FL, Schoenhoff MB. Transport of iodothyronines from bloodstream to brain: contributions by blood:brain and choroid plexus:cerebrospinal fluid barriers. Brain Res. 1991 Jul 19;554(1-2):229-36.
Gilbert ME, Hedge JM, Valentin-Blasini L, Blount BC, Kannan K, Tietge J, Zoeller RT, Crofton KM, Jarrett JM, Fisher JW (2013) An animal model of marginal iodine deficiency during development: the thyroid axis and neurodevelopmental outcome. Toxicol Sci 132:177-195.
Escobar del Rey F, Ruiz de Oña C, Bernal J, Obregón MJ, Morreale de Escobar G. Generalized deficiency of 3,5,3'-triiodo-L-thyronine (T3) in tissues from rats on a low iodine intake, despite normal circulating T3 levels. Acta Endocrinol (Copenh). 1989 Apr;120(4):490-8.
Escobar-Morreale HF, Obregón MJ, Escobar del Rey F, Morreale de Escobar G. Replacement therapy for hypothyroidism with thyroxine alone does not ensure euthyroidism in all tissues, as studied in thyroidectomized rats. J Clin Invest. 1995 Dec;96(6):2828-38.
Escobar-Morreale HF1, Obregón MJ, Hernandez A, Escobar del Rey F, Morreale de Escobar G. Regulation of iodothyronine deiodinase activity as studied in thyroidectomized rats infused with thyroxine or triiodothyronine. Endocrinology. 1997 Jun;138(6):2559-68.
Fekete C, Lechan RM. Central regulation of hypothalamic-pituitary-thyroid axis under physiological and pathophysiological conditions. Endocr Rev. 2014 Apr;35(2):159-94
Lavado-Autric R, Calvo RM, de Mena RM, de Escobar GM, Obregon MJ. Deiodinase activities in thyroids and tissues of iodine-deficient female rats. Endocrinology. 2013 Jan;154(1):529-36.
Mayerl S, Müller J, Bauer R, Richert S, Kassmann CM, Darras VM, Buder K, Boelen A, Visser TJ, Heuer H. Transporters MCT8 and OATP1C1 maintain murine brain thyroid hormone homeostasis. J Clin Invest. 2014 May;124(5):1987-99.
McLean TR, Rank MM, Smooker PM, Richardson SJ. Evolution of thyroid hormone distributor proteins. Mol Cell Endocrinol. 2017 Feb 27. pii: S0303-7207(17)30151-X. doi: 10.1016/j.mce.2017.02.038. [Epub ahead of print]
Morreale de Escobar, G., Obregon, M.J., and Escobar del Ray, F. (1987). Fetal and maternal thyroid hormones. Hormone Res. 26:12–27.
Morreale de Escobar, G., Calvo, R., Obregon, M.J., and Escobar del Rey, F. (1990). Contribution of maternal thyroxine to fetal thyroxine pools in normal rats near term. Endocrinology 126:2765–2767.
Morse DC, Wehler EK, Wesseling W, Koeman JH, Brouwer A. Alterations in rat brain thyroid hormone status following pre- and postnatal exposure to polychlorinated biphenyls (Aroclor 1254). Toxicol Appl Pharmacol. 1996 Feb;136(2):269-79
Obregon MJ, Ruiz de Ona C, Calvo R, Escobar del Rey F, Morreale de Escobar G 1991 Outer ring iodothyronine deiodinases and thyroid hormone economy: Responses to iodine deficiency in the rat fetus and neonate. Endocrinology 129:2663–2673.
Oppenheimer, J.H. (1983). The nuclear Receptor-triiodothyronine complex: Relationship to thyroid hormone distribution, metabolism, and biological action. In: Molecular Basis of Thyroid Hormone Action, eds. J.H. Oppenheimer and H.H. Samuels, pp. 1–35. New York: Academic Press.
O'Shaughnessy KL, Wood, C, Ford RL, Kosian, PA, Hotchkiss, MG, Degitz SJ, Gilbert ME. Thyroid hormone disruption in the fetal and neonatal rat: Predictive hormone measures and bioindicators of hormone action in the developing cortex. Toxicol Sci. 2018 Aug 6. doi: 10.1093/toxsci/kfy190. [Epub ahead of print]
Pedraza PE, Obregon MJ, Escobar-Morreale HF, del Rey FE, de Escobar GM (2006) Mechanisms of adaptation to iodine deficiency in rats: thyroid status is tissue specific. Its relevance for man. Endocrinology 147:2098-2108.
Porterfield, S.P. and Hendrich, C.E. (1992). Tissue iodothyronine levels in fetuses of control and hypothyroid rats at 13 and 16 days gestation. Endocrinology 131:195–200.
Porterfield, S.P. and Hendrich, C.E. (1993). The role of thyroid hormones in prenatal neonatal neurological development-current perspectives. Endocrine Rev. 14:94–106.
Power DM, Llewellyn L, Faustino M, Nowell MA, Björnsson BT, Einarsdottir IE, Canario AV, Sweeney GE. (2001). Thyroid hormones in growth and development of fish. Comp Biochem Physiol C Toxicol Pharmacol. Dec;130(4):447-59.
Roberts LM, Woodford K, Zhou M, Black DS, Haggerty JE, Tate EH, Grindstaff KK, Mengesha W, Raman C, Zerangue N. Expression of the thyroid hormone transporters monocarboxylate transporter-8 (SLC16A2) and organic ion transporter-14 (SLCO1C1) at the blood-brain barrier. Endocrinology. 2008 Dec;149(12):6251-61.
Seed J, Carney EW, Corley RA, Crofton KM, DeSesso JM, Foster PM, Kavlock R, Kimmel G, Klaunig J, Meek ME, Preston RJ, Slikker W Jr, Tabacova S, Williams GM, Wiltse J, Zoeller RT, Fenner-Crisp P, Patton DE. Overview: Using mode of action and life stage information to evaluate the human relevance of animal toxicity data. Crit Rev Toxicol. 2005 35:664-72.
Sharlin DS, Gilbert ME, Taylor MA, Ferguson DC, Zoeller RT. (2010).The nature of the compensatory response to low thyroid hormone in the developing brain. J Neuroendocrinol. Mar;22(3):153-65.
St. Germain, D.L. and Galton, V.A. (1997). The deiodinase family of selenoproteins. Thyroid 7:655–668.
Taylor MA, Swant J, Wagner JJ, Fisher JW, Ferguson DC (2008) Lower thyroid compensatory reserve of rat pups after maternal hypothyroidism: correlation of thyroid, hepatic, and cerebrocortical biomarkers with hippocampal neurophysiology. Endocrinology 149:3521-3530.
Van Herck SL, Geysens S, Delbaere J, Darras VM. (2013). Regulators of thyroid hormone availability and action in embryonic chicken brain development. Gen Comp Endocrinol.190:96-104.
Visser WE, Friesema EC, Visser TJ. Minireview: thyroid hormone transporters: the knowns and the unknowns. Mol Endocrinol. 2011 Jan;25(1):1-14.